A drug

Properties:
* Formula: C24H27N
* Exact mass: 329.2144
* Mol weight: 329.48

Efficacy:
* Vasodilator (coronary)

The drug described above: Prenylamine (USAN/INN)
KEGG drug D02383

Classification:
* Anatomical Therapeutic Chemical (ATC) classification > C CARDIOVASCULAR SYSTEM > C01 CARDIAC THERAPY > C01D VASODILATORS USED IN CARDIAC DISEASES > C01DX Other vasodilators used in cardiac diseases > C01DX02 Prenylamine

Comment:
* ATC code: C01DX02
* Chemical structure group: DG00232

Cross-references:
* CAS: 390-64-7
* PubChem: 7849442
* ChEBI: 8397
* LigandBox: D02383
* J-GLOBAL: J5.718E
